# PTRH1
Organism: Homo sapiens
Identifier: Q86Y79
Protein name: Peptidyl-tRNA hydrolase

Regulation collected from pathway and interaction resources:
1. Binding partners, no direction known: PRNP [Lit-BM-17, SPIKE; PMID 18482256]; PRNP [Lit-BM-17, SPIKE; PMID 18482256]

Intercellular roles and location: intracellular